Organism: Synechococcus sp. (strain CC9605)

Member: Anhydro-N-acetylmuramic acid kinase, gene anmK (Syncc9605_2315), UniProt Q3AH85, EC 2.7.1.170
  1,6-anhydro-N-acetyl-beta-muramate + ATP + H2O = N-acetyl-D-muramate 6-phosphate + ADP + H(+) [RHEA:24952]
  Function: Catalyzes the specific phosphorylation of 1,6-anhydro-N-acetylmuramic acid (anhMurNAc) with the simultaneous cleavage of the 1,6-anhydro ring, generating MurNAc-6-P. Is required for the utilization of anhMurNAc either imported from the medium or derived from its own cell wall murein, and thus plays a role in cell wall recycling.
  Evidence for the pathway: by sequence model

Pathway: 1,6-anhydro-N-acetylmuramate degradation (amino-sugar metabolism) in Synechococcus sp. (strain CC9605).
